Organism: Actinobacillus succinogenes (strain ATCC 55618 / DSM 22257 / CCUG 43843 / 130Z)

Member: N-acetylmuramic acid 6-phosphate etherase, gene murQ (Asuc_0257), UniProt A6VKY9, EC 4.2.1.126
  N-acetyl-D-muramate 6-phosphate + H2O = N-acetyl-D-glucosamine 6-phosphate + (R)-lactate [RHEA:26410]
  Evidence for the pathway: by sequence model

Pathway: N-acetylmuramate degradation (amino-sugar metabolism) in Actinobacillus succinogenes (strain ATCC 55618 / DSM 22257 / CCUG 43843 / 130Z).
